Protein: UBC6
Species: Saccharomyces cerevisiae S288C
Database: Gene Ontology annotations (SGD)
Regulator gene: S000000902, E2 ubiquitin-conjugating protein UBC6

Targets (1):
- STE6 (S000001692), ATP-binding cassette a-factor transporter STE6: target of ubiquitin-protein transferase activity, mutant phenotype, PMID 18191224
